MNXR196249: dTDP-D-olivose:3A-deolivosylpremithramycin-B D-olivosyltransferase

Reaction: 3A-Deolivosylpremithramycin B (MNXM1363396) + dTDP-D-olivose (MNXM2670) = Premithramycin B (MNXM1372565) + dTDP (MNXM152) + 3 H(+) (MNXM1)
Mass and charge balanced.
Compounds:
- 3A-Deolivosylpremithramycin B (MNXM1363396; seedM:cpd19973), C47H61O21, charge -1, SMILES CO[C@@H]1C(=O)C(C(C)=O)=C([O-])[C@@]2(O[C@H]3C[C@@H](O[C@H]4C[C@@H](O[C@H]5C[C@](C)(O)[C@H](O)[C@@H](C)O5)[C@@H](O)[C@@H](C)O4)[C@H](O)[C@@H](C)O3)C(=O)C3=C(C=C4C=C(O[C@H]5C[C@@H](O)[C@H](O)[C@@H](C)O5)C(C)=C(O)C4=C3O)C[C@@H]12
- dTDP-D-olivose (MNXM2670; chebi:29729), C16H26N2O14P2, charge 0, SMILES CC1=CN([C@H]2C[C@H](O)[C@@H](COP(=O)(O)OP(=O)(O)O[C@@H]3C[C@@H](O)[C@H](O)[C@@H](C)O3)O2)C(=O)NC1=O
- Premithramycin B (MNXM1372565; seedM:cpd09141), C53H71O24, charge -1, SMILES CO[C@@H]1C(=O)C(C(C)=O)=C([O-])[C@@]2(O[C@H]3C[C@@H](O[C@H]4C[C@@H](O[C@H]5C[C@](C)(O)[C@H](O)[C@@H](C)O5)[C@@H](O)[C@@H](C)O4)[C@H](O)[C@@H](C)O3)C(=O)C3=C(C=C4C=C(O[C@H]5C[C@@H](O[C@H]6C[C@@H](O)[C@H](O)[C@@H](C)O6)[C@H](O)[C@@H](C)O5)C(C)=C(O)C4=C3O)C[C@@H]12
- dTDP (MNXM152; chebi:58369), C10H13N2O11P2, charge -3, SMILES CC1=CN([C@H]2C[C@H](O)[C@@H](COP(=O)([O-])OP(=O)([O-])[O-])O2)C(=O)NC1=O
- H(+) (MNXM1; mnx:PROTON), H, charge 1, SMILES [H+]
EC numbers: 2.4.1.-

The same reaction in each source database:
- ModelSEED rxn16193 (dTDP-D-olivose:3A-deolivosylpremithramycin-B D-olivosyltransferase; 3A-deolivosylpremithramycin B:dTDP-D-olivose D-olivosyltransferase; R09352): dTDP-D-olivose + 3A-Deolivosylpremithramycin B = dTDP + Premithramycin B
